Increase, goblet cell number leads to Increase, Mucin production
Key event relationship 2858, AOP-Wiki
Upstream event: Increase, goblet cell number
Downstream event: Increase, Mucin production

Taxa (evidence): Homo sapiens, Mus musculus, Rattus norvegicus, Mustela furo
Life stages: Not Otherwise Specified
Sex: Unspecific

Part of:
- EGFR Activation Leading to Decreased Lung Function (AOP 148)

Description:
An increase in goblet cell numbers arises from proliferation of this particular cell population (goblet cell hyperplasia) and/or from transdifferentiation of other specialized cell types, such as ciliated cells and club cells, into goblet cells (goblet cell metaplasia; Reader et al, 2003; Evans et al., 2004; Tesfaigzi, 2006). Goblet cell hyperplasia (GCH) is a common feature of airway epithelia in asthma and other respiratory diseases and can arise from airway injury following exposure to, for example, allergens, pathogens, or cigarette smoke (Miyabara et al., 1998; Nagao et al., 2003; Saetta et al., 2000; Walter et al., 2002; Hao et al., 2012, 2013, 2014; Lukacs et al., 2010; Yageta et al., 2014; Hegab et al., 2007; Silva and Bercik, 2012; Kim et al., 2016). Goblet cell metaplasia (GCM) is a key feature of remodeled airways observed in both asthma and chronic obstructive pulmonary disease (COPD; Kato et al., 2020; Kuchibhotla and Heijink, 2020; Nie et al., 2012). Since goblet cells are mucin-producing cells, an increase in goblet cell numbers will consequently lead to an increase (from basal levels) in mucin production, in fact methods for goblet cell detection and quantification include measurement of mucin levels with specific antibodies or staining of mucous glycoconjugates (Alcian Blue/periodic acid Schiff (AB/PAS) stain). Correlation and co-incidence between increase in goblet cell numbers and increased mucin production is shown in multiple studies.

Evidence collection:
The relevant research articles supporting this KER were identified using keywords: “goblet“ AND “mucin” or “mucus” or “MUC5AC”. Referenced articles within retrieved studies and reviews were also consulted. Not all retrieved articles were included as a support for this KER since they generally repeat the same conclusions listed in the evidence texts below.

Weight of evidence:
This KER is inferred in that goblet cells are specialized mucin production cells and widely accepted measurement methods for counting goblet cells are based on staining of mucous glycoconjugates. There is indirect evidence demonstrating an increase in mucin production along the presence of GCH or GCM in airway epithelia following stressor exposures, judged by increased MUC5AC mRNA and protein expression, histopathological examination, increase in AB/PAS staining, and/or MUC5AC-positive antibody staining (Alimam et al, 2000; Hegab et al., 2007; An et al., 2013; Zhou et al., 2016). Increase in goblet cell number and mucin overproduction are also linked experimentally through genetic modification. For example, conditional deletion of transcription factor Foxa2 in respiratory epithelial cells of the developing mouse lung results in goblet cell hyperplasia in bronchi and bronchioles at post-natal day 16 and later (evidenced by histology), which was accompanied by extensive AB/PAS and MUC5AC staining (Wan et al., 2004). Similarly, Muc1-knockout rats exposed to cigarette smoke were protected from goblet cell metaplasia and MUC5AC overproduction (Kato et al., 2020).

Biological plausibility:
This KER is inferred from the functional characteristic of the goblet cells whose primary role is mucin production, hence the assumption that increase in goblet cell numbers also increases mucin production is highly plausible. Studies in human cells, mice and rats demonstrate that mucin content or MUC5AC mRNA and protein expression increase in the presence of histologically confirmed GCH or GCM. While both events are measured in parallel and causal evidence is missing, our confidence remains high for the plausibility of this relationship.

Empirical evidence:
Increase in goblet cell numbers and associated increase in mucin production can be induced by a variety of insults including cigarette smoke (Lee et al., 2006; Kato et al., 2020, An et al., 2013; Ning et al., 2013; Xu et al., 2015; Liang et al., 2017), acrolein (Chen et al., 2010), bacterial products (Kim et al., 2004; Takezawa et al., 2016), neutrophil elastase (Voynow et al., 2004; Park et al., 2013), ozone (Harkema and Hotchkiss, 1993), allergens (Le Cras et al., 2011, Habibovic et al., 2016), interleukin 13 (Atherton et al., 2003; Tanabe et al., 2011; Mishina et al., 2015). Parallel increase in goblet cell numbers and MUC5AC gene and protein expression levels were also reported in lung tissues of asthmatic and COPD patients, in nasal polyp tissues (Burgel et al., 2000; Ordonez et al., 2001; Xia et al., 2014) as well as in mouse models of asthma (Evans et al., 2004; Takeyama et al., 2008, van Hove et al., 2009). Increases in goblet cell numbers were confirmed by morphometric analysis (enumeration of goblet cells, % PAS-stained area) and correlated with increases in mucin gene and protein expression levels.

Uncertainties and inconsistencies:
MUC5B, mainly present in submucosal glands, is the other main mucin found in human airways (Rose and Voynow, 2002). MUC5AC and MUC5B often both increase with goblet cell numbers increase in patients with respiratory diseases (Burgel et al., 200). However, depending on the causative agent, dominant MUC5B immunophenotypes are observed with no induction in MUC5AC (Silva and Bercik, 2012). Sprague-Dawley rats receiving one intratracheal dose of LPS developed GCH in their terminal bronchioles that was not MUC5AC and PAS-positive. An analysis in human bronchus epithelial cells confirmed that when challenged with supernatant from LPS-stimulated macrophages, goblet cells induced MUC5B levels but MUC5AC was inhibited.

Quantitative understanding:
Our quantitative understanding of this KER is limited by the fact that few studies investigate causality between increase in goblet cell number and increased mucin production. To our knowledge, there is no comprehensive, systematic study of the dose-response relationship. This may be primarily due to the fact that GCM and GCH are qualitative findings on histopathological examination and cannot be as easily quantified as, for example, the number of cells that stain positively with an anti-MUC5AC antibody as a marker for mucin production.

Response-response relationship:
The following examples all describe the parallel increase in goblets cells and mucin production after exposure to a noxious agent. In some of these examples, the response-response relationship is reinforced by the use of an antagonist or inhibitor treatment that attenuates or blocks the stressor-induced goblet cell proliferation and concomitantly reduces mucin mRNA and protein expression.
-
Intranasal instillation of 0.1 mg LPS (E.coli 0111:B4) once a day for 3 consecutive days induced GCM in rat nasal epithelium (as judged by histopathology), with an approx. 50% increase in AB/PAS-stained epithelium compared to untreated controls. A treatment (intraperitoneal (i. p.) injection of 1 or 10 mg/kg) with of the epithelial growth factor receptor (EGFR) inhibitor AG1478 one hour before each LPS administration significantly inhibited LPS-induced GCM (histology assessment) and mucus production. Intranasal instillation of AG1478 one hour after LPS instillation resulted in a similar inhibition of both GCM and mucus production (Takezawa et al., 2016).
-
Intratracheal instillation of agarose plugs (0.7- to 0.8-mm diameter; 4% agarose type II) in male Fischer 344 rats caused GHC, evidenced by histology and AB/PAS staining. In the airways containing the plugs, goblet cell numbers increased from 0 cells/mm basal lamina to 13.1±5.6, 25.7±15.0, and 51.5±9.0 cells/mm basal lamina after 24, 48, and 72 h, respectively. The percentage of the total length of epithelium staining positively with AB/PAS increased from 0.1 ± 0.1% in control animals to 4.7 ± 1.4, 13.3 ± 0.7, and to 19.1 ± 0.7% at 24, 48, and 72 h, respectively. Muc5ac gene expression was found preferentially in cells that were AB/PAS-positive and increased in a time-dependent manner (Lee et al., 2000).  
-
Analysis of lungs from BALB/c mice sensitized with five i. p. injections of 100 µg ovalbumin (OVA) followed by intranasal instillation of 100 µg OVA, as well as from BALB/c mice treated with 5 µg IL-13 (intranasal instillation on three consecutive days) revealed clear airway GCM 24 h post treatment. Marked MUC5AC mRNA and protein expression (apomucin and glycosylated mucin) were observed in lungs from OVA- and IL-13-treated mice but not in lungs from control saline-treated mice (Alimam et al. 2000).
-
BALB/c mice were sensitized to OVA with 4 i. p. injections (20 µg each) administered at weekly intervals. They were subsequently exposed for 30 min to an aerosol containing 2.5% OVA. At 3 days post challenge, ca. 60% of the cells in proximal airways were AB-PAS-positive. The number of these cells peaked at day 7 (> 30-fold increase compared with unsensitized controls). The volume density of mucin concomitantly increased on day 3 post challenge with peak measures on day 7 (15-fold increase over baseline) (Evans et al., 2004).
-
Brown–Norway rats were sensitized by an i. p. injection with 1 mg OVA and 200 mg Al(OH)3 in 1mL of sterile saline on days 0 and 7. The rats were then exposed to aerosolized 1% (w/v) OVA or sterile saline for 30 min on days 14–16. Distinct GCH (evidenced by AB/PAS staining) was observed in the epithelium throughout the airways of the OVA-sensitized and -challenged rats 24 h after the final OVA challenge (on day 17), and the staining progressed to 7-fold increase further on day 24. Marked MUC5AC immunoreactivity was observed in goblet cells similar to the AB/PAS staining pattern. (Takeyama et al., 2008).
-
Oropharyngeal inspiration of neutrophil elastase (50 µg (43.75 units/40 µl PBS)) by BALB/c mice on day 1, 4, and 7, resulted in GCM as observed on days 8, 11 and 14. The histological mucus index (HMI, defined a grading system of PAS-positive staining, from 0 (no PAS staining) to 4 (>75% of airways epithelium stained) increased from 1 (25% stained area) on day 8 to ca. 2 (26-50%) on day 11, then decreased to 1.3 on day 14, while the HMI remained close to 0 in controls. Muc5ac mRNA expression qualitatively corresponded to AB/PAS histology evolving form 1.64 ± 0,49 on day 8, to 13.53 ± 3.28 on day 11, and 8.62 ± 1.48 on day 14. Muc5ac protein expression followed the same trend (Voynow et al., 2004).
-
Lungs of C57BL6/J mice treated with house dust mite (HDM) extract (intranasal instillation of 50 µg HDM, 5 days per week for 3 weeks) showed increase in goblet cell number as judged by increased PAS staining in the airway epithelium with concurrent ca. 10-fold increase in Muc5ac expression (Habibovic et al., 2016).
-
Pyocyanin, a redox-active exotoxin of Pseudomonas aeruginosa, caused increase in goblet cell numbers in mouse airways after 3-week daily intranasal inoculation (25 µg/day). Development of GCM in small terminal bronchioles (88-fold more PAS-stained cells) was paralleled with a 6.4-fold and a 11.4-fold increase in MUC5B-positive cells in large bronchi and terminal bronchioles respectively (Hao et al., 2012).
-
Male Sprague–Dawley rats that were exposed to 3 ppm acrolein for 6 h a day, for 2 x 5 days separated by a 2-day rest, developed GCM (as judged by histopathology), increasing the % AB/PAS-positive stained epithelium from ca. 5% (in air controls) to 35%. This was accompanied by a nearly 15% increase in Muc5ac-positive stained cells, a ca. 3-fold increase in Muc5ac mRNA expression and a ca. 4-fold increase in protein expression. A treatment with simvastatin, a statin inhibitor of EGFR and extracellular signal-regulated kinase (ERK) activation one day prior exposure to acrolein, significantly inhibited the increase of AB/PAS staining in airway epithelium in a dose-dependent matter. The number of Muc5ac-positive cells was also significantly attenuated, as well as the Muc5ac protein levels in lung homogenates (Chen et al., 2010).
-
Exposure of female Sprague-Dawley rats to wood smoke (total of 40 g of China fir sawdust smoldered) for 1 h four times per day, five days per week, for three months caused GCM in the airways (as judged by histopathology), a 2-fold increase in Muc5ac gene expression, an increase in the % AB/PAS-positive stained epithelium from approx. 6% (air controls) to ca. 17%, an increase in Muc5ac-positive stained cells from approx. 5% (air controls) to ca. 25%  (Huang et al., 2017).
-
In Sprague-Dawley rats that were whole-body exposed to 4% (v/v air) cigarette smoke (CS) for 1 h daily, for 56 days, the number of goblet cells in the bronchial epithelium significantly increased (ca. 10 cells/mm epithelium in air controls vs 60 cells/mm in CS-treated animals), and the number of Muc5ac-positive cells increased from ca. 20 cells/mm to ca. 80 cells/mm. A treatment with (-)-Epigallocatechin-3-gallate (EGCG, major catechin in green tea, 50 mg/kg oral gavage every other day) significantly reduced the number of goblet cells (PAS-stained) as well as the number of MUC5AC positive cells (Liang et al., 2017).
-
Bronchial biopsies and epithelial brushings of smokers revealed a significantly larger number of goblet cells compared with healthy control subjects, leading to a 2.2-fold increase in the volume of stored mucin in the epithelium per surface area of basal lamina (4.32 ± 0.55 µm3/µm2 vs 1.94 ± 0.31 µm3/µm2 in controls) (Innes et al., 2006).
-
The large airways of mice that were whole body exposed to CS of 10 cigarettes (160–180 mg/m3 TPM; TE-10, Teague Enterprises) for 2 h a day, 5 days a week, for up to 12 weeks, exhibited GCH and increased mucus production, evidenced by histology and increases in the numbers of PAS-positive goblet cells (approx. 15% compared to control), Mu5ac mRNA expression (approx. 5-fold increase compared to controls), and Muc5ac-positive cells (approx. 50% compared to control; Zhou et al., 2016).
-
Ferrets that were exposed to CS (3R4F reference cigarette) for 1 h, twice daily for 6 months developed GCH and GCM in medium and small airways, evidenced by histopathological examination of AB/PAS-stained lung tissues. Mucus expression measured by PAS-positive goblet cell area, normalized by the size of the airway lumen to account for cell variation due to airway diameter, was 60% (0.042% ± 0.025% smoke vs. 0.025% ± 0.013% air control; P = 0.06) higher in smoke-exposed airways than in control airways. Muc5b and Muc5ac staining was greater in smoke-exposed ferrets, but patchy staining made quantification impossible (Raju et al., 2016).
-
In primary human bronchial epithelial cells differentiated at the air-liquid interface, basolateral treatment with 10 ng/mL IL-13 increased the number of goblet cells from 0.2 ± 0.1 to 15.9 ± 1.1, the number of PAS-positive cells from 2.5 ± 1.5 to 28.2 ± 0.7, and the number of MUC5AC-positive cells from 0.1 ± 0.1 to 25.7 ± 1.0. Reversely, addition of clarithromycin to the IL-13 treatment reduced in a dose dependent manner (maximum with 32 µg/mL) the number of goblet cells from 15.9 ± 1.1 to 4.1 ± 2.5, the number of PAS-positive cells from 28.2 ± 0.7 to 10.7 ± 3.6, and the number of MUC5AC-positive cells from 25.7 ± 1.0 to 5.2 ± 2.9 (Tanabe et al., 2011).
-
Similarly, a treatment of 3D bronchial organotypic cultures with 5 ng/mL IL-13 for 14 days induced GCH (histopathology assessment). MUC5AC mRNA expression significantly increased (ca. 10-fold) compared with cells treated with DMSO, and MUC5AC protein concentration measured in the supernatant also increased (1.8-fold) compared with DMSO-treated control (Mishina et al., 2015).
-
In nasal polyp tissues from 8 patients with nasal polyposis, hyperplastic epithelium occupied a mean of 75% (range, 44%-100%). Nasal polyp tissue contained a significantly greater percentage of AB/PAS-and MUC5AC-stained area (approx. 51%) than in control epithelium (approx. 20 %). In nasal polyps, hyperplastic epithelium contained significantly larger numbers of MUC5AC-stained areas (ca. 40%) than in normal pseudostratified epithelium (ca. 15%; Burgel et al., 2000).
-
Similarly, increase in goblet cell numbers was seen in nasal polyp tissues from 25 patients but not in healthy controls, as evidenced by more PAS-positive epithelial cells (PAS staining index 1.9 [1.3, 2.2] vs 0.7 [0.4, 1.2] in controls). This was accompanied by increased MUC5AC staining, with a mean staining score of 2.2 [1.7, 3.0] in polyp tissues vs 0.6 [0.4, 1.1] in normal controls, and increased MUC5AC gene expression, with levels of 4.4 [2.3, 6.3] in polyp tissues vs 1.2 [0.4, 2.2] in normal controls (Xia et al., 2014).
-
In patients with COPD, goblet cell increase in lung tissues was confirmed with DAB/PAS staining, a staining specifically targeting mucosubstances such as mucin in cells, (goblet cell rate 0.20 ± 0.10% vs 0.13 ± 0.06% in healthy controls). The rate of MUC5AC expression was also significantly higher in COPD patients (0.27 ± 0.09%) than in healthy control (0.20 ± 0.10%) (Ma et al., 2005).
-
Healthy smokers had greater goblet cell density (9.80±3.49 cells/mm) than nonsmokers (2.31±1.81 cells/mm) revealed by PAS staining in endobronchial mucosal biopsies. Healthy smokers also had a greater mucin volume density (26.35±10.96 μL/mm2) compared with nonsmokers (5.77±4.34 μL/mm2) (Kim et al., 2015).
-
Intragastric administration in Sprague-Dawley rats of the thromboxane A2 receptor antagonist seratrodast prior exposure to CS (1h/day, 6 days/week for 4 weeks) significantly attenuated the CS-induced increase in AB/PAS-stained goblets cells and Muc5ac expression in airways (An et al., 2015).
-
An i. p. treatment of AG1478 (EGFR inhibitor) or/and niflumic acid (calcium activated chloride channels (CLCAs) inhibitor) inhibited CS (6 non-filtered cigarettes/day, 5 days/week, for 2 to 28 days) -induced increase in percentage area of goblet cells (measured by mucin staining) and MUC5AC mRNA expression in rat respiratory epithelium (Hegab et al, 2007)
-
Airway GCM induced by intratracheal instillation of LPS (200-300 µg) in Sprague-Dawley rats was significantly reduced by daily gavage of a matrix metalloproteinase inhibitor (MMPI, 20 mg/kg) starting 3 days prior of LPS administration and until euthanasia. Area of AB/PAS-stained goblet cells was 3.37 ± 2.36% in control, 71.6 ± 2.56% in LPS and 14.7 ± 4.33% in LPS + MMPI groups. MUC5AC expression was also significantly reduced (6.5-fold) in LPS+MMPI group compared with the LPS group (Kim et al., 2004).
-
In Sprague-Dawley rats, CS (5 cig twice daily for 4 weeks)- induced increase in goblet cells significantly decreased with i. p. hydrogen-rich saline treatments applied 30 min prior to CS exposure. The AB/PAS-stained area as well as MUC5AC levels were decreased by approx. 50% by hydrogen-rich saline pretreatment (Ning et a., 2013).
-
CS exposure (5 cig twice daily for 4 weeks) increased goblet cell numbers in mouse airways as shown by an increased area of AB/PAS-staining and Muc5ac-positive staining. Berberine, a strong anti-inflammatory plant alkaloid, administered i. p. every other day (5 and 10 mg/kg) significantly attenuated CS-induced effects on goblets cells and mucin production (Xu et al., 2015).
-
C57BL/6 wild-type mice exposed to CS (10 cig daily for 4 days) and intranasally inoculated with 50PFU of influenza A/PR8/34 virus showed significantly increased AB/PAS–positive area in the bronchial epithelium. Administration of carbocisteine (mucoregulatory drug) significantly reduced both the AB/PAS-positive areas in bronchial epithelium, and MUC5AC levels in bronchoalveolar lavage (BAL) fluids compared with CS/virus exposed mice (Yageta et al., 2013).

Taxonomic applicability:
Increase in goblet cell numbers and concomitant increased mucin production developing after exposure to noxious agents, such as allergens, cigarette smoke, pollution, or pathogens has been described in human independently of sex and age. Experimental models exist in mice, rats, guinea pigs, rabbits, dogs, and ferrets.

References:
Alimam, M. Z., Piazza, F. M., Selby, D. M., Letwin, N., Huang, L., Rose, M. C. (2000). Muc-5/5ac mucin messenger RNA and protein expression is a marker of goblet cell metaplasia in murine airways. Am. J. Resp. Cell Mol. Biol. 22, 253-260.
An, J., Li, J.-Q., Wang, T., Li, X.-O., Guo, L.-L., et al. (2013). Blocking of thromboxane A2 receptor attenuates airway mucus hyperproduction induced by cigarette smoke. Eur. J. Pharmacol. 703, 11-17.
Atherton, H. C., Jones, G., Danahay, H. (2003). IL-13-induced changes in the goblet cell density of human bronchial epithelial cell cultures: MAP kinase and phosphatidylinositol 3-kinase regulation. Am. J. Physiol. Lung Cell. Mol. Physiol. 285, L730-L739.
Burgel, P.-R., Escudier, E., Coste, A., Dao-Pick, T., Ueki, I.F., et al. (2000). Relation of epidermal growth factor receptor expression to goblet cell hyperplasia in nasal polyps. J. Allergy Clin. Immunol. 106, 705-712.
Chen, Y.-J., Chen, P., Wang, H.-X., Wang, T., Chen, L., et al. (2010). Simvastatin attenuates acrolein-induced mucin production in rats: involvement of the Ras/extracellular signal-regulated kinase pathway. Intl. Immunopharmacol. 10, 685-693.
Curran, D. R., and Cohn, L. (2010). Advances in mucous cell metaplasia. A plug for mucus as a therapeutic focus in chronic airway disease. Am. J. Resp. Cell Mol. Biol. 42, 268-275.
Evans, C.M., Williams, O.W., Tuvim, M.J., Nigam, R., Mixides, G.P., et al. (2004). Mucin is produced by Clara cells in the proximal airways of antigen-challenged mice. Am. J. Respir. Cell Mol. Biol. 31, 382-394. 
Habibovic, A., Hristova, M., Heppner, D.E., Danyal, K., Ather, J.L., et al. (2016). DUOX1 mediates persistent epithelial EGFR activation, mucous cell metaplasia, and airway remodeling during allergic asthma. JCI Insight 1, e88811.
Hao, Y., Kuang, Z., Walling, B. E., Bhatia, S., Sivaguru, M., et al. (2012). Pseudomonas aeruginosa pyocyanin causes airway goblet cell hyperplasia and metaplasia and mucus hypersecretion by inactivating the transcriptional factor FoxA2. Cell. Microbiol. 14, 401-415.
Hao, Y., Kuang, Z., Xu, Y., Walling, B.E., Lau, G.W. (2013). Pyocyanin-induced mucin production is associated with redox modification of FOXA2. Respir. Res. 14, 82-82. 
Hao, Y., Kuang, Z., Jing, J., Miao, J., Mei, L.Y., et al. (2014). Mycoplasma pneumoniae modulates STAT3-STAT6/EGFR-FOXA2 signaling to induce overexpression of airway mucins. Infect. Immun. 82, 5246–5255.
Harkema, J. R., and Hotchkiss, J. A. (1993) Ozone- and endotoxin-induced mucous cell metaplasias in rat airway epithelium: Novel animal models to study toxicant-induced epithelial transformation in airways. Toxicol. Lett. 68, 251-263.
Hegab, A.E., Sakamoto, T., Nomura, A., Ishii, Y., Morishima, Y., et al. (2007). Niflumic acid and AG-1478 reduce cigarette smoke-induced mucin synthesis: The role of hCLCA1. Chest 131, 1149-1156.
Huang, L., Pu, J., He, F., Liao, B., Hao, B., et al. (2017). Positive feedback of the amphiregulin-EGFR-ERK pathway mediates PM2.5 from wood smoke-induced MUC5AC expression in epithelial cells. Sci. Rep. 7, 11084. 
Kato, K., Chang, E. H., Chen, Y., Lu, W., Kim, M. M., Niihori, M., et al. (2020). MUC1 contributes to goblet cell metaplasia and MUC5AC expression in response to cigarette smoke in vivo. Am. J. Physiol. Lung Cell Mol. Physiol. 319, L82-L90.
Kim, B.-G., Lee, P.-H., Lee, S.-H., Kim, Y.-E., Shin, M.-Y., et al. (2016). Long-term effects of diesel exhaust particles on airway inflammation and remodeling in a mouse model. Allergy Asthma Immunol. Res. 8, 246-256.
Kim, J.H., Lee, S.Y., Bak, S.M., Suh, I.B., Lee, S.Y., et al. (2004). Effects of matrix metalloproteinase inhibitor on LPS-induced goblet cell metaplasia. Am. J. Physiol. Lung Cell. Mol. Physiol. 287, L127-L133. 
Kim, V., Oros, M., Durra, H., Kelsen, S., Aksoy, M., et al. (2015). Chronic bronchitis and current smoking are associated with more goblet cells in moderate to severe COPD and smokers without airflow obstruction. PLoS ONE 10, e0116108. 
Kuchibhotla, V.N.S., and Heijink, I.H. (2020). Join or Leave the Club: Jagged1 and Notch2 Dictate the Fate of Airway Epithelial Cells. Am. J. Respir. Cell Mol. Biol. 63, 4-6.
Innes A. L., Woodruff, P. G., Ferando, R. E., Donelly, S., Dolganov, G. M., et al. (2006). Epithelial mucin stores are increased in the large airways of smokers with airflow obstruction. CHEST 130, 1102-1108.
Le Cras, T.D., Acciani, T.H., Mushaben, E.M., Kramer, E.L., Pastura, P.A., et al. (2011). Epithelial EGF receptor signaling mediates airway hyperreactivity and remodeling in a mouse model of chronic asthma. Am. J. Physiol. Lung Cell. Mol. Physiol. 300, L414-L421.
Lee, H.-M., Takeyama, K., Dabbagh, K., Lausier, J.A., Ueki, I.F., Nadel, J.A. (2000). Agarose plug instillation causes goblet cell metaplasia by activating EGF receptors in rat airways. Am. J. Physiol. Lung Cell. Mol. Physiol. 278, L185-L192.
Lee, S.Y., Kang, E.J., Hur, G.Y., Jung, K.H., Jung, H.C., et al. (2006). The inhibitory effects of rebamipide on cigarette smoke-induced airway mucin production. Respir. Med. 100, 503-511.
Liang, Y., Liu, K.W., Yeung, S.C., Li, X., Ip, M.S. Mak, J.C. (2017). (-)-Epigallocatechin-3-gallate reduces cigarette smoke-induced airway neutrophilic inflammation and mucin hypersecretion in rats. Front. Pharmacol. 8, 618.
Lukacs, N.W., Smit, J.J., Nunez, G., Lindell, D.M. (2010). Respiratory Virus-induced TLR7 activation controls IL-17 associated Increase in mucus via IL-23 regulation: Respiratory virus induced immune environment relies on TLR7-mediated pathways to preserve a non-pathogenic response and regulates IL-17 production. J. Immunol. 185, 2231-2239.
Ma, R., Wang, Y., Cheng, G., Zhang, H., Wan, H., Huang, S. (2005). MUC5AC expression up-regulation goblet cell hyperplasia in the airway of patients with chronic obstructive pulmonary disease. Chin. Med. Sci. J. 20, 181-184.
Mishina, K., Shinkai, M., Shimokawaji, T., Nagashima, A., Hashimoto, Y., et al. (2015). HO-1 inhibits IL-13-induced goblet cell hyperplasia associated with CLCA1 suppression in normal human bronchial epithelial cells. Int. Immunopharmacol. 29, 448-453.
Miyabara, Y., Ichinose, T., Takano, H., Lim, H. B., Sagai, M. (1998). Effects of diesel exhaust on allergic airway inflammation in mice. J. Allergy Clin. Immunol. 102, 805-812.
Munkholm, M., and Mortensen, J. (2014). Mucociliary clearance: pathophysiological aspects. Clin. Physiol. Funct. Imaging 34, 171-177.
Nagao, K., Tanaka, H., Komai, M., Masuda, T., Narumiya, S., Nagai, H. (2003). Role of prostaglandin I2 in airway remodeling induced by repeated allergen challenge in mice. Am. J. Respir. Cell Mol. Biol. 29, 314-320.
Nie, Y.-C., Wu, H., Li, P.-B., Luo, Y.-L., Zhang, C.-C., et al. (2012). Characteristic comparison of three rat models induced by cigarette smoke or combined with LPS: to establish a suitable model for study of airway mucus hypersecretion in chronic obstructive pulmonary disease. Pulm. Pharmacol. Ther. 25, 349-356.
Ning, Y., Shang, Y., Huang, H., Zhang, J., Dong, Y., et al. (2013). Attenuation of cigarette smoke-induced airway mucus production by hydrogen-rich saline in rats. PLoS One. 8, e83429.
Ordoñez, C.L., Khashayar, R., Wong, H.H., Ferrando, R., Wu, R., et al. (2001). Mild and moderate asthma is associated with airway goblet cell hyperplasia and abnormalities in mucin gene expression. Am. J. Respir. Crit. Care Med. 163, 517-523.
Park, J.-A., Sharif, A. S., Shiomi, T., Kobzik, L., Kasahara, D. I., et al. (2013). Human neutrophil elastase-mediated goblet cell metaplasia is attenuated in TACE-deficient mice. Am. J. Physiol. Lung Cell Mol. Physiol. 304, L701-L707.
Raju, S.V., Kim, H., Byzek, S.A., Tang, L.P., Trombley, J.E., et al. (2016). A ferret model of COPD-related chronic bronchitis. JCI insight 1, e87536.
Reader, J. R., Tepper, J. S., Schelegle, E. S., Aldrich, M. C., Putney, L. F., et al. (2003). Pathogenesis of mucous metaplasia in a murine asthma model. Am. J. Pathol. 162, 2069-2078.
Rose, M.C., and Voynow, J.A. (2006). Respiratory tract mucin genes and mucin glycoproteins in health and disease. Physiol. Rev. 86, 245-278.
Saetta, M., Turato, G., Baraldo, S., Zanin, A., Braccioni, F., et al. (2000). Goblet Cell Hyperplasia and epithelial inflammation in peripheral airways of smokers with both symptoms of chronic bronchitis and chronic airflow limitation. Am. J. Respir. Crit. Care Med. 161, 1016-1021.
Silva, M. A., and Bercik, P. (2012). Macrophages are related to goblet cell hyperplasia and induce MUC5B but not MUC5AC in human bronchus epithelial cells. Lab Invest. 92, 937-948.
Takeyama, K., Tamaoki, J., Kondo, M., Isono, K., Nagai, A. (2008). Role of epidermal growth factor receptor in maintaining airway goblet cell hyperplasia in rats sensitized to allergen. Clin. Exp. Allergy 38, 857-865.
Takezawa, K., Ogawa, T., Shimizu, S., Shimizu, T. (2016). Epidermal growth factor receptor inhibitor AG1478 inhibits mucus hypersecretion in airway epithelium. Am. J. Rhinol. Allergy 30, e1-e6.
Tanabe, T., Kanoh, S., Tsushima, K., Yamazaki, Y., Kubo, K., Rubin, B. K. (2011). Clarithromycin inhibits interleukin-13–induced goblet cell hyperplasia in human airway cells. Am. J. Respir. Cell Mol. Biol. 45, 1075-1083.
Tesfaigzi, Y. (2006). Roles of apoptosis in airway epithelia. Am. J. Respir. Cell Mol. Biol. 34, 537-547. 
Van Hove, C. L., Maes, T., Cataldo, D. D., Guéders, M. M., Palmans, E., et al. (2009). Comparison of acute inflammatory and chronic structural asthma-like responses between C57BL/6 and BALB/c mice. Int. Arch. Allergy Immunol. 149, 195-207.
Voynow, J. A., Fischer, B. M., Malarkey, D. E., Burch, L. H., Wong, T., et al. (2004). Neutrophil elastase induces mucus cell metaplasia in mouse lung. Am. J. Physiol. Lung Cell Mol. Physiol. 287, L1293-L1302.
Walter, M.J., Morton, J.D., Kajiwara, N., Agapov, E., Holtzman, M.J. (2002). Viral induction of a chronic asthma phenotype and genetic segregation from the acute response. J. Clin. Invest. 110, 165-175.
Wan, H., Kaestner, K.H., Ang, S.-L., Ikegami, M., Finkelman, F.D., et al. (2004). Foxa2 regulates alveolarization and goblet cell hyperplasia. Development 131, 953–964.
Yageta, Y., Ishii, Y., Morishima, Y., Ano, S., Ohtsuka, S., et al. (2014). Carbocisteine reduces virus-induced pulmonary inflammation in mice exposed to cigarette smoke. Am. J. Respir. Cell Mol. Biol. 50, 963-973.
Xia, W., Bai, J., Wu, X., Wei, Y., Feng, S., et al. (2014). Interleukin-17A promotes MUC5AC expression and goblet cell hyperplasia in nasal polyps via the Act1-mediated pathway. PLoS One 9, e98915.
Xu, D., Wan, C., Wang, T., Tian, P., Li, D., et al. (2015). Berberine attenuates cigarette smoke-induced airway inflammation and mucus hypersecretion in mice. Int. J. Clin. Exp. Med. 8, 8641.
Zhou, J.-S., Zhao, Y., Zhou, H.-B., Wang, Y., Wu, Y.-F., et al. (2016). Autophagy plays an essential role in cigarette smoke-induced expression of MUC5AC in airway epithelium. Am. J. Physiol. Lung Cell. Mol. Physiol. 310, L1042-L1052.